RHEA:44804: 1,4-dihydroxy-2-naphthoate polyprenyltransferase

Enzyme classification: EC 2.5.1.74, 1,4-dihydroxy-2-naphthoate polyprenyltransferase
Equation: all-trans-nonaprenyl diphosphate + 1,4-dihydroxy-2-naphthoate + H(+) = 2-demethylmenaquinol-9 + CO2 + diphosphate
Left side:
- all-trans-nonaprenyl diphosphate [all-trans-nonaprenyl diphosphate(3−)]: CHEBI:58391; formula C45H73O7P2, charge -3; SMILES CC(C)=CCC/C(C)=C/CC/C(C)=C/CC/C(C)=C/CC/C(C)=C/CC/C(C)=C/CC/C(C)=C/CC/C(C)=C/CC/C(C)=C/COP(=O)([O-])OP(=O)([O-])[O-]
- 1,4-dihydroxy-2-naphthoate: CHEBI:11173; formula C11H7O4, charge -1; SMILES O=C([O-])c1cc(O)c2ccccc2c1O
- H(+) [hydron]: CHEBI:15378; formula H, charge 1; SMILES [H+]
Right side:
- 2-demethylmenaquinol-9: CHEBI:84542; formula C55H80O2, charge 0; SMILES CC(C)=CCC/C(C)=C/CC/C(C)=C/CC/C(C)=C/CC/C(C)=C/CC/C(C)=C/CC/C(C)=C/CC/C(C)=C/CC/C(C)=C/Cc1cc(O)c2ccccc2c1O
- CO2 [carbon dioxide]: CHEBI:16526; formula CO2, charge 0; SMILES O=C=O
- diphosphate [diphosphate(3−)]: CHEBI:33019; formula HO7P2, charge -3; SMILES O=P([O-])([O-])OP(=O)([O-])O
Reaction SMILES (left to right): CC(C)=CCC/C(C)=C/CC/C(C)=C/CC/C(C)=C/CC/C(C)=C/CC/C(C)=C/CC/C(C)=C/CC/C(C)=C/CC/C(C)=C/COP(=O)([O-])OP(=O)([O-])[O-].O=C([O-])C1=C(O)C2=C(C=CC=C2)C(O)=C1.[H+]>>CC(C)=CCC/C(C)=C/CC/C(C)=C/CC/C(C)=C/CC/C(C)=C/CC/C(C)=C/CC/C(C)=C/CC/C(C)=C/CC/C(C)=C/CC1=C(O)C2=CC=CC=C2C(O)=C1.O=C=O.O=P([O-])([O-])OP(=O)([O-])O
Status: approved, chemically balanced.
Gene Ontology function: GO:0046428 1,4-dihydroxy-2-naphthoate polyprenyltransferase activity
Cross-references: MetaCyc RXN-9204
Specific form of: an all-trans-polyprenyl diphosphate + 1,4-dihydroxy-2-naphthoate + H(+) = a 2-demethylmenaquinol + CO2 + diphosphate (RHEA:26478)
